FOXN4 (Homo sapiens): relations recorded in Comparative Toxicogenomics Database
Pathway Commons computed the links between genes from records about chemicals. Many just mean that two genes share a chemical or a treatment in the cited papers.

FOXN4 is affected by 2,3,7,8-tetrachlorodibenzodioxine [PMID 19574409, 20348232]; 2-methylcholine [PMID 21179406]; 2-palmitoylglycerol [PMID 37199045]; 3-methylcholanthrene [PMID 20348232]; N,N-diethyl-m-toluamide [PMID 27091632]; Resveratrol [PMID 23557933]; acrylamide [PMID 28959563, 32763439]; aflatoxin B1 [PMID 30157460]; aldehyde [PMID 25014914]; all-trans-retinoic acid [PMID 33167477]; benzo[a]pyrene [PMID 27901495]; benzo[e]pyrene [PMID 30157460]; bis(2-ethylhexyl) phthalate [PMID 31163220]; butanal [PMID 26079696]; ethylparaben [PMID 37690743]; iron dichloride [PMID 35984750]; methapyrilene [PMID 30157460]; pentanal [PMID 26079696]; perfluorooctanoic acid [PMID 36326898]; phenobarbital [PMID 19084549]; propanal [PMID 26079696]; tunicamycin [PMID 22378314]; zinc sulfate [PMID 16330358].
FOXN4 is in a complex with AHR; ARNT.